Reaction catalysed:
- 2,5-diamino-6-(1-D-ribosylamino)pyrimidin-4(3H)-one 5'-phosphate = 7,8-dihydroneopterin 3'-phosphate + H2O
Rhea reactions: 2,5-diamino-6-(1-D-ribosylamino)pyrimidin-4(3H)-one 5'-phosphate = 7,8-dihydroneopterin 3'-phosphate + H2O (RHEA:45136)

This is EC 4.2.1.160, 2,5-diamino-6-(5-phospho-D-ribosylamino)pyrimidin-4(3H)-one isomerase/dehydratase.
Class: Lyases (EC 4.-.-.-) > Carbon-oxygen lyases (EC 4.2.-.-) > Hydro-lyases (EC 4.2.1.-)
Comments:
- The enzyme participates in a folate biosynthesis pathway in Chlamydia.
